MIR645 (Homo sapiens): relations recorded in Comparative Toxicogenomics Database

MIR645 is affected by Resveratrol [PMID 22016468]; progesterone [PMID 22950660].